A biochemical reaction

## Equation
Dimethylallyl diphosphate + 5,10-Dihydrophenazine-1-carboxylate <=> Diphosphate + 9-(Dimethylallyl)-5,10-dihydrophenazine-1-carboxylate

## Compounds
Diphosphate (C00013, H4P2O7)
Dimethylallyl diphosphate (C00235, C5H12O7P2)
5,10-Dihydrophenazine-1-carboxylate (C20981, C13H10N2O2)
9-(Dimethylallyl)-5,10-dihydrophenazine-1-carboxylate (C20982, C18H18N2O2)

## Substrate-product pairs
5,10-Dihydrophenazine-1-carboxylate / 9-(Dimethylallyl)-5,10-dihydrophenazine-1-carboxylate (RC00209)

## Pathways
Phenazine biosynthesis (map00405)
Biosynthesis of secondary metabolites (map01110)

This reaction is dimethylallyl-diphosphate:5,10-dihydrophenazine-1-carboxylate 9-dimethylallyltransferase.
KEGG reaction R10966

## Enzymes
5,10-dihydrophenazine-1-carboxylate 9-dimethylallyltransferase (EC 2.5.1.121)

## Orthologs
5,10-dihydrophenazine-1-carboxylate 9-dimethylallyltransferase (ppzP, K21338)
